Possible Homo sapiens genes, matched automatically to the figure's text: IL12A, IL12B, STAT4, CACNA1E, TBX21

Caption: IL-12 signaling pathway. IL-12 activates the Jak/STAT pathway. Following binding of IL-12p40 and IL-12p35 to IL-12R β1 and IL-12R β2, respectively, Jak-2 and Tyk-2 get transphosphorylated. Phosphorylated IL-12R β2 binds to STAT4 which will then dimerize with another STAT4 molecule. STAT4 homodimers translocate to the nucleus and promote IFN-γ gene transcription. T-bet is another transcription factor that plays a role in Th1 development and IFN-γ production. The IL-12 and IFN-γ induce the activity and proliferation of MΦs, NK cells, and T cells, which also secrete IL-12. Modified from Ref. [].
Paper: Interleukin 12 a Key Immunoregulatory Cytokine in Infection Applications. Therwa Hamza, et al. Int J Mol Sci. 2010;11(3):789-806. PMC2869233, F3
Pathway figure: IL-12 signaling pathway
